Relations of Homo sapiens CRYL1 in Comparative Toxicogenomics Database, through Pathway Commons
Gene-to-gene relations here were derived automatically, often by joining two papers through a shared chemical. They need not mean that one gene acts on the other.

CRYL1 has its expression controlled by PPARA [PMID 19710929]; TP53 [PMID 15016801].
CRYL1 has its state changed by AQP7 [PMID 11972053, 32406909]; AQP9 [PMID 11972053, 19341753, 32406909]; AS3MT [PMID 28537708, 32406909]; CTSL [PMID 23968587, 32406909]; GSTO1 [PMID 16930657, 32406909]; PNP [PMID 12928150, 19248796, 32406909]; SLCO1B1 [PMID 16479312, 32406909].
CRYL1 is affected by 2,3,7,8-tetrachlorodibenzodioxine [PMID 19684285, 20106945, 20558275, 21632981, 32109520, 33387578]; 5-fluorouracil; Aflatoxin B2 alpha [PMID 30157460]; Arsenic [PMID 25304211]; Lactic Acid [PMID 30851411]; N-methyl-4-phenylpyridinium [PMID 24810058]; aflatoxin B1 [PMID 19770486, 20106945, 21641981, 22100608, 27153756, 30157460]; all-trans-retinoic acid [PMID 23724009, 33167477]; arsenite(3-) [PMID 32406909]; atrazine [PMID 22378314]; benzo[a]pyrene [PMID 20106945, 26238291, 30157460, 32234424]; benzo[e]pyrene [PMID 30157460]; bisphenol A [PMID 33391824]; cadmium atom [PMID 24376830, 35301059]; copper(II) sulfate [PMID 19549813]; cycloheximide [PMID 19684285]; cyclosporin A [PMID 20106945, 25562108]; dinophysistoxin 1 [PMID 28939011]; entinostat [PMID 27188386]; hydrogen peroxide [PMID 20044591]; ivermectin [PMID 32959892]; menadione [PMID 20044591]; methapyrilene [PMID 30157460]; methotrexate [PMID 24736981]; niclosamide [PMID 36318118].
CRYL1 is affected by paracetamol [PMID 29067470]; pirinixic acid [PMID 19710929]; quercetin [PMID 21632981]; silicon dioxide [PMID 25895662]; sodium dichromate [PMID 17685462]; sunitinib [PMID 31533062]; urethane [PMID 28818685]; valproic acid [PMID 15901671, 17963808, 23179753, 24383497, 25979313, 29154799].
CRYL1 is in a complex with G3BP1.